Pathway figure: Identification of a novel splicing‐altering LAMP2 variant in a Chinese family with Danon disease
Paper: Identification of a novel splicing‐altering LAMP2 variant in a Chinese family with Danon disease. Di Fu, et al. ESC Heart Fail. 2023 Aug;10(4):2479-2486. PMC10375081, F4

Caption: Pathways of glycogen storage in Danon disease. Glucose entry into cells and subsequent conversion into glucose‐6‐phosphate (G‐6‐P) facilitated by hexokinase, after which it is targeted for glycolysis or glycogen synthesis by glycogen synthase. Glycogen is stored in the cytoplasm as liver glycogen and muscle glycogen and degraded through the cytoplasmic pathway and lysosomal pathway.
